Reaction catalysed:
- adenosine(57)/adenosine(58) in tRNA + 2 S-adenosyl-L-methionine = N(1)-methyladenosine(57)/N(1)-methyladenosine(58) in tRNA + 2 S-adenosyl-L-homocysteine + 2 H(+)
Rhea reactions: adenosine(57)/adenosine(58) in tRNA + 2 S-adenosyl-L-methionine = N(1)-methyladenosine(57)/N(1)-methyladenosine(58) in tRNA + 2 S-adenosyl-L-homocysteine + 2 H(+) (RHEA:41740)

Swiss-Prot proteins (2 in 2 organisms):
- Methanocaldococcus jannaschii (strain ATCC 43067 / DSM 2661 / JAL-1 / JCM 10045 / NBRC 100440) (Methanococcus jannaschii): trmI (Q57598)
- Pyrococcus abyssi (strain GE5 / Orsay): trmI (Q9V1J7)

This is EC 2.1.1.219, tRNA (adenine(57)-N(1)/adenine(58)-N(1))-methyltransferase.
Class: Transferases (EC 2.-.-.-) > Transferring one-carbon groups (EC 2.1.-.-) > Methyltransferases (EC 2.1.1.-)
Comments:
- The enzyme catalyzes the formation of N(1)-methyladenine at two adjacent positions (57 and 58) in the T-loop of certain tRNAs (e.g. tRNA(Asp)).
- Methyladenosine at position 57 is an obligatory intermediate for the synthesis of methylinosine, which is commonly found at position 57 of archaeal tRNAs.
- Formerly EC 2.1.1.36.
